AMP biosynthesis via salvage pathway in Chlamydia trachomatis serovar D (strain ATCC VR-885 / DSM 19411 / UW-3/Cx)

Class: Purine metabolism

Sub-pathway: AMP from ADP
Step 1 of 1: Adenylate kinase, gene adk (CT_128), UniProt O84130, EC 2.7.4.3
  AMP + ATP = 2 ADP [RHEA:12973]
  Location: Cytoplasm
  Evidence for the pathway: by sequence model
